Revilla2003 - Controlling HIV infection using recombinant viruses (BioModels BIOMD0000000707)

Organism: Homo sapiens; Human immunodeficiency virus 1
Publication: PMID 12941536
Annotated as: EFO:0000764, EFO:0000727

This a model from the article:
Fighting a virus with a virus: a dynamic model for HIV-1 therapy.
Revilla T, Garcia-Ramos G. Math Biosci 2003 Oct;185(2):191-203 12941536 ,
Abstract:
A mathematical model examined a potential therapy for controlling viral infections using genetically modified viruses. The control of the infection is an indirect effect of the selective elimination by an engineered virus of infected cells that are the source of the pathogens. Therefore, this engineered virus could greatly compensate for a dysfunctional immune system compromised by AIDS. In vitro studies using engineered viruses have been shown to decrease the HIV-1 load about 1000-fold. However, the efficacy of this potential treatment for reducing the viral load in AIDS patients is unknown. The present model studied the interactions among the HIV-1 virus, its main host cell (activated CD4+ T cells), and a therapeutic engineered virus in an in vivo context; and it examined the conditions for controlling the pathogen. This model predicted a significant drop in the HIV-1 load, but the treatment does not eradicate HIV. A basic estimation using a currently engineered virus indicated an HIV-1 load reduction of 92% and a recovery of host cells to 17% of their normal level. Greater success (98% HIV reduction, 44% host cells recovery) is expected as more competent engineered viruses are designed. These results suggest that therapy using viruses could be an alternative to extend the survival of AIDS patients.

This model was taken from the CellML repository and automatically converted to SBML.
The original model was: Revilla T, Garcia-Ramos G. (2003) - version=1.0
The original CellML model was created by:
Catherine Lloyd
The University of Auckland



Publication: Fighting a virus with a virus: a dynamic model for HIV-1 therapy. | Revilla T, García-Ramos G | Mathematical biosciences , 10/ 2003 , Volume 185 , pages: 191-203 , PubMed ID: 12941536 | Instituto de Zoología Tropical, Universidad Central de Venezuela, Apdo. Postal 47058, Caracas 1041-A, Venezuela. | A mathematical model examined a potential therapy for controlling viral infections using genetically modified viruses. The control of the infection is an indirect effect of the selective elimination by an engineered virus of infected cells that are the source of the pathogens. Therefore, this engineered virus could greatly compensate for a dysfunctional immune system compromised by AIDS. In vitro studies using engineered viruses have been shown to decrease the HIV-1 load about 1000-fold. However, the efficacy of this potential treatment for reducing the viral load in AIDS patients is unknown. The present model studied the interactions among the HIV-1 virus, its main host cell (activated CD4+ T cells), and a therapeutic engineered virus in an in vivo context; and it examined the conditions for controlling the pathogen. This model predicted a significant drop in the HIV-1 load, but the treatment does not eradicate HIV. A basic estimation using a currently engineered virus indicated an HIV-1 load reduction of 92% and a recovery of host cells to 17% of their normal level. Greater success (98% HIV reduction, 44% host cells recovery) is expected as more competent engineered viruses are designed. These results suggest that therapy using viruses could be an alternative to extend the survival of AIDS patients.

Compartments: Plasma (size 1) NCIT:C13356

Species
- Normal Th cells: symbol Normal_Th_cells; initial 3; BTO:0002417
- Pathogen Virus: symbol Pathogen_Virus; initial 149
- Single Infected Th Cells: symbol Single_Infected_Th_Cells; initial 6; BTO:0002417; BTO:0000152. T-Cells infected with pathogenic HIV
- Recombinant Virus: symbol Recombinant_Virus; initial 1; NCIT:C97158
- Double Infected Th Cells: symbol Double_Infected_Th_Cells; initial 0; BTO:0000152; BTO:0002417. T-Cells infected with both pathogenic HIV and recombinant virus

Reactions
1. Production of Normal cells: (nothing) => Normal Th cells
   rate = Plasma * Constant_flux__irreversible(lamda)
   NCIT:C61408
2. Degradation of Normal cells: Normal Th cells => (nothing)
   rate = Plasma * d * Normal_Th_cells
3. Infection of Normal cells with Pathogen: Normal Th cells => Single Infected Th Cells
   modifier: Pathogen Virus (raises the rate)
   rate = Plasma * Function_for_the_infection_of_normal_cell(beta, Normal_Th_cells, Pathogen_Virus)
   NCIT:C128320
4. Degradation of Single Infected Cells: Single Infected Th Cells => (nothing)
   rate = Plasma * a * Single_Infected_Th_Cells
5. Infection of Single Infeced Cells with Recombinant Virus: Single Infected Th Cells => Double Infected Th Cells
   modifier: Recombinant Virus (raises the rate)
   rate = Plasma * Funtion_for_the_infection_of_single_infected_cel(alpha, Recombinant_Virus, Single_Infected_Th_Cells)
   NCIT:C128320
6. Release of Pathogen: (nothing) => Pathogen Virus
   modifier: Single Infected Th Cells (raises the rate)
   rate = Plasma * Function_for_the_release_of_the_pathogen(k, Single_Infected_Th_Cells)
   GO:0019076
7. Degradation of Double Infected Cells: Double Infected Th Cells => (nothing)
   rate = Plasma * b * Double_Infected_Th_Cells
8. Release of Recombinant Virus: (nothing) => Recombinant Virus
   modifier: Double Infected Th Cells (raises the rate)
   rate = Plasma * Function_for_the_release_of_recombinant_virus(c, Double_Infected_Th_Cells)
   GO:0019076
9. Degradation of Pathogen Virus: Pathogen Virus => (nothing)
   rate = Plasma * u * Pathogen_Virus
10. Degradation of Recombinant Virus: Recombinant Virus => (nothing)
   rate = Plasma * q * Recombinant_Virus

Functions
- Function_for_the_infection_of_normal_cell(beta, x, v) = beta * x * v
- Constant_flux__irreversible(v) = v
- Funtion_for_the_infection_of_single_infected_cel(alpha, w, y) = alpha * w * y
- Function_for_the_release_of_the_pathogen(k, y) = k * y
- Function_for_the_release_of_recombinant_virus(c, z) = c * z

Parameters
d = 0.01; lamda = 2; beta = 0.004; a = 0.33; alpha = 0.004; b = 2; k = 50; u = 2; c = 2000; q = 2